histone-binding protein RBBP7
KEGG ortholog K11659
Symbol: RBBP7

Pathways
ATP-dependent chromatin remodeling (map03082)
Polycomb repressive complex (map03083)

Diseases
Spermatogenic failure (H01282)

Functional classification
KEGG Orthology (KO) > Brite Hierarchies > Protein families: genetic information processing > Chromosome and associated proteins
Chromosome and associated proteins > Eukaryotic type > Histone modification proteins > HDAC complexes > Sin3A-HDAC complex
Chromosome and associated proteins > Eukaryotic type > Histone modification proteins > Polycomb repressive complex (PRC) and associated proteins > PRC2.1
Chromosome and associated proteins > Eukaryotic type > Histone modification proteins > Polycomb repressive complex (PRC) and associated proteins > PRC2.2
Chromosome and associated proteins > Eukaryotic type > Chromatin remodeling factors > NuRD complex
Chromosome and associated proteins > Eukaryotic type > Chromatin remodeling factors > NuRF complex

Genes in model organisms
Homo sapiens (human): RBBP7
Mus musculus (house mouse): Rbbp7
Rattus norvegicus (rat): Rbbp7

References
Zhang Q et al. Histone binding protein RbAp48 interacts with a complex of CREB binding protein and phosphorylated CREB. Mol Cell Biol 20:4970-8 (2000) doi:10.1128/MCB.20.14.4970-4978.2000
